Mmp9 (MGI:MGI:97011)
GO-CAM causal activity model. Organism: Mus musculus.

Annotated activities:
- Mmp9 has metalloendopeptidase activity [direct assay: PMID 12419962]
- Mmp9 acts causally upstream of or within extracellular matrix organization (occurs in metatarsal bone) [genetic interaction: PMID 15800063]
- Mmp9 acts causally upstream of or within skeletal system development (results in development of metatarsal bone) [mutant phenotype: PMID 15800063]
- Mmp9 acts causally upstream of or within positive regulation of apoptotic process (occurs in metatarsal bone) [mutant phenotype: PMID 15800063]
- Mmp9 acts causally upstream of or within collagen catabolic process [direct assay: PMID 9291580]
- Mmp9 acts causally upstream of or within embryo implantation [direct assay: PMID 18556655]
- Mmp9 has peptidase activity; input Lgals3 [direct assay: PMID 15800063]